Fut2 (MGI:MGI:109374)
GO-CAM causal activity model. Organism: Mus musculus.

Annotated activities:
- Fut2 has fucosyltransferase activity [direct assay: PMID 11018479]
- Fut2 has galactoside 2-alpha-L-fucosyltransferase activity [direct assay: PMID 11323419]
- Fut2 acts causally upstream of or within glycoprotein biosynthetic process [direct assay: PMID 11323419]